MNXR102833: PIK4 18 0 18 2

Reaction: Pail hs 18 0 18 2 (MNXM147539) + ATP (MNXM3) = Pail4p hs 18 0 18 2 (MNXM147572) + ADP (MNXM40333)
Not balanced or not checked.

The same reaction in each source database:
- BiGG PIK4_18_0_18_2 (PIK4 18 0 18 2): ADP C10H12N5O10P2 + H+ + Pail4p hs 18 0 18 2[c] = ATP C10H12N5O13P3 + Pail hs 18 0 18 2[c]
